Organism: Schizosaccharomyces pombe
Source: Gene Ontology annotations (PomBase)

Targets (1):
- htb1 (SPCC622.09), histone H2B Htb1: target of cysteine-type deubiquitinase activity, direct assay, PMID 29352077

Protein: ubp8
Regulator gene: SPAC13A11.04c, SAGA complex ubiquitin Ubp8
